pigb, phosphatidylinositol glycan anchor biosynthesis, class B (Danio rerio)

Lipid-related gene in the LIPID MAPS Proteome Database (LMP011668). Gene ID 393448. UniProt Q7SXZ1.

Synonyms: zgc:63658
Alternate names: GPI mannosyltransferase 3; PIG-B; GPI-MT-III; GPI mannosyltransferase III; phosphatidylinositol-glycan biosynthesis class B protein
EC Number: 2.4.1.-
Function: Mannosyltransferase involved in glycosylphosphatidylinositol-anchor biosynthesis. Transfers the third alpha-1,2-mannose to Man2-GlcN-acyl-PI during GPI precursor assembly (By similarity). {ECO:0000250}.
Pathway: Glycolipid biosynthesis; glycosylphosphatidylinositol- anchor biosynthesis.
Similarity: Belongs to the glycosyltransferase 22 family. PIGB subfamily. {ECO:0000305}.
Subcellular Location: Endoplasmic reticulum membrane {ECO:0000250}; Multi-pass membrane protein {ECO:0000250}.
KEGG pathways: Glycosylphosphatidylinositol(GPI)-anchor biosynthesis; Metabolic pathways
GO function: transferase activity, transferring glycosyl groups (IEA)
GO process: GPI anchor biosynthetic process (IEA)
GO component: endoplasmic reticulum (IEA); integral component of membrane (IEA)
Domains: GPI mannosyltransferase